Regulon: LiuR regulon
Species: Rhodospirillum rubrum ATCC 11170
Database: RegPrecise 3
Biological process: Branched-chain amino acid degradation
Regulator family: MerR
Regulator locus tag: Rru_A1994, Rru_A1311
Regulog: LiuR - Rhodospirillales
Regulator type: Transcription factor
Regulation mode: repressor
Size: 20 genes in 4 operons
Method: comparative genomics reconstruction; positions are relative to the first gene's start codon

Regulated operons:
- liuA-Rru_A1947-ivdA-csgA-Rru_A1944-liuD-liuC-liuB-liuE. Sites: TTTGACGTTTACGTAAAC at -194 (score 5.8); GTTTACGTAAACGGAAGA at -188 (score 5). Genes: liuA (Rru_A1948): Isovaleryl-CoA dehydrogenase (EC 1.3.99.10); Butyryl-CoA dehydrogenase (EC 1.3.99.2); Rru_A1947: nucleotidyltransferase-like; ivdA (Rru_A1946): Acetyl-CoA C-acyltransferase (EC 2.3.1.16) @ Acetyl-CoA acetyltransferase (EC 2.3.1.9); csgA (Rru_A1945): Short-chain dehydrogenase/reductase SDR( EC:1.1.1.184 ); Rru_A1944: 2-hydroxychromene-2-carboxylate isomerase (EC 5.3.99.-); liuD (Rru_A1943): Methylcrotonyl-CoA carboxylase carboxyl transferase subunit (EC 6.4.1.4); liuC (Rru_A1942): Methylglutaconyl-CoA hydratase (EC 4.2.1.18); liuB (Rru_A1941): Methylcrotonyl-CoA carboxylase biotin-containing subunit (EC 6.4.1.4); liuE (Rru_A1940): Hydroxymethylglutaryl-CoA lyase (EC 4.1.3.4).
- ivdC-ivdE-ivdF. Sites: TTTGACGTTTACGTAAAC at -132 (score 5.8); GTTTACGTAAACGGAAGT at -126 (score 4.7). Genes: ivdC (Rru_A1835): Branched-chain acyl-CoA dehydrogenase (EC 1.3.99.12); ivdE (Rru_A1834): Enoyl-CoA hydratase [valine degradation] (EC 4.2.1.17); ivdF (Rru_A1833): 3-hydroxyisobutyrate dehydrogenase (EC 1.1.1.31).
- livG-fadD-livH-livM-livK-livF-paaK. Site: CTTTACGTTTGCGTTAAG at -108 (score 5.7). Genes: livG (Rru_A3510): Branched-chain amino acid transport ATP-binding protein LivG (TC 3.A.1.4.1); fadD (Rru_A3509): Long-chain-fatty-acid--CoA ligase (EC 6.2.1.3); livH (Rru_A3508): High-affinity branched-chain amino acid transport system permease protein LivH (TC 3.A.1.4.1); livM (Rru_A3507): Branched-chain amino acid transport system permease protein LivM (TC 3.A.1.4.1); livK (Rru_A3506): ABC-type branched-chain amino acid transport systems, periplasmic component; livF (Rru_A3505): Branched-chain amino acid transport ATP-binding protein LivF (TC 3.A.1.4.1); paaK (Rru_A3504): Phenylacetate-coenzyme A ligase (EC 6.2.1.30).
- liuR2. Site: CTTGCCCTTTACGTAAAG at -26 (score 5.2). Genes: liuR2 (Rru_A1994): Predicted transcriptional regulator LiuR of leucine degradation pathway, MerR family.
